Organism: Methanothermobacter thermautotrophicus (strain ATCC 29096 / DSM 1053 / JCM 10044 / NBRC 100330 / Delta H) (Methanobacterium thermoautotrophicum)

Member: Nitrogenase iron-molybdenum cofactor biosynthesis protein NifE, gene nifE (MTH_1565), UniProt O27607
  Function: This protein may play a role in the biosynthesis of the prosthetic group of nitrogenase (FeMo cofactor).

Pathway: Fe-Mo cofactor biosynthesis (cofactor biosynthesis) in Methanothermobacter thermautotrophicus (strain ATCC 29096 / DSM 1053 / JCM 10044 / NBRC 100330 / Delta H) (Methanobacterium thermoautotrophicum).
